mmu-miR-3079-5p
Mus musculus, miRTarBase

Content: experimentally tested microRNA to target interactions; genes are those of the organism named

Weak evidence from HITS-CLIP, PMID 21258322 (9):
Ddhd2 Exoc8 Fadd Pigyl Ptk6 Ripor2 Trmt10a Vcan Zfp830

Weak evidence from HITS-CLIP, PMID 23142080 (1):
- Opcml (opioid binding protein/cell adhesion molecule-like)

Weak evidence from HITS-CLIP, PMID 25083871 (3):
Ints6l, Ppp4r2, Zfp935
